MNXR157275: reaction in the MetaNetX namespace

Reaction: CoA-22-hydroxy-cholest-4-en-3-one C5 side chain + NAD(+) = CoA-22-one-cholest-4-en-3-one C5 side chain + NADH
Not balanced or not checked.
Compounds:
- CoA-22-hydroxy-cholest-4-en-3-one C5 side chain (MNXM1093099; biggM:hcholc5coa)
- NAD(+) (MNXM8; chebi:57540), C21H26N7O14P2, charge -1, SMILES NC(=O)C1=CC=C[N+]([C@@H]2O[C@H](COP(=O)([O-])OP(=O)([O-])OC[C@H]3O[C@@H](N4C=NC5=C4N=CN=C5N)[C@H](O)[C@@H]3O)[C@@H](O)[C@H]2O)=C1
- CoA-22-one-cholest-4-en-3-one C5 side chain (MNXM1093473; biggM:ocholc5coa)
- NADH (MNXM10; chebi:57945), C21H27N7O14P2, charge -2, SMILES NC(=O)C1=CN([C@@H]2O[C@H](COP(=O)([O-])OP(=O)([O-])OC[C@H]3O[C@@H](N4C=NC5=C4N=CN=C5N)[C@H](O)[C@@H]3O)[C@@H](O)[C@H]2O)C=CC1

The same reaction in each source database:
- BiGG FADB3: H+ + Nicotinamide adenine dinucleotide - reduced + CoA-22-one-cholest-4-en-3-one C5 side chain = Nicotinamide adenine dinucleotide + CoA-22-hydroxy-cholest-4-en-3-one C5 side chain
